Curated chemical-gene interactions, Comparative Toxicogenomics Database
Organism: Rattus norvegicus

The compound analog results in increased expression of protein:
- Srr (PMID 24012499)

Compound: norketamine (MeSH C033419)
